MNXR166635: methylamine dehydrogenase (amicyanin)

Reaction: 2 oxidized [amicyanin] (MNXM1090242) + methylamine (MNXM255) + H2O (WATER) = 2 reduced [amicyanin] (MNXM1090243) + formaldehyde (MNXM1364673) + NH4(+) (MNXM729302)
Not balanced or not checked.
EC numbers: 1.4.9.1 (methylamine dehydrogenase (amicyanin))

The same reaction in each source database:
- Rhea 30207: 2 oxidized [amicyanin] + methylamine + H2O = 2 reduced [amicyanin] + formaldehyde + NH4(+) + 2 H(+)
